Organism: Homo sapiens
Source: HPA subcellular, main location

Members (3):
1. DYDC2, PSMA7, PSMA8

Category: Principal piece;Vesicles